Organism: Xenopus tropicalis (Western clawed frog) (Silurana tropicalis)

Sub-pathway: UMP from uridine
Step 1 of 1: Uridine-cytidine kinase 2, gene uck2, UniProt B1H116, EC 2.7.1.48
  uridine + ATP = UMP + ADP + H(+) [RHEA:16825]
  cytidine + ATP = CMP + ADP + H(+) [RHEA:24674]
  Evidence for the pathway: by similarity

Pathway: UMP biosynthesis via salvage pathway (pyrimidine metabolism) in Xenopus tropicalis (Western clawed frog) (Silurana tropicalis).
